Pathway: peptidoglycan biosynthesis
Organism: Salinispora tropica (strain ATCC BAA-916 / DSM 44818 / JCM 13857 / NBRC 105044 / CNB-440)

Class: Cell wall biogenesis

Member: Phospho-N-acetylmuramoyl-pentapeptide-transferase, gene mraY (Strop_3215), UniProt A4X9R8, EC 2.7.8.13
  UDP-N-acetyl-alpha-D-muramoyl-L-alanyl-gamma-D-glutamyl-meso-2,6-diaminopimeloyl-D-alanyl-D-alanine + di-trans,octa-cis-undecaprenyl phosphate = di-trans,octa-cis-undecaprenyl diphospho-N-acetyl-alpha-D-muramoyl-L-alanyl-D-glutamyl-meso-2,6-diaminopimeloyl-D-alanyl-D-alanine + UMP [RHEA:28386]
  Cofactors: Mg(2+)
  Location: Cell membrane; Multi-pass membrane protein
  Evidence for the pathway: by sequence model
Member: UDP-N-acetylmuramate--L-alanine ligase, gene murC (Strop_3212), UniProt A4X9R5, EC 6.3.2.8
  UDP-N-acetyl-alpha-D-muramate + L-alanine + ATP = UDP-N-acetyl-alpha-D-muramoyl-L-alanine + ADP + phosphate + H(+) [RHEA:23372]
  Location: Cytoplasm
  Evidence for the pathway: by sequence model
Member: UDP-N-acetylmuramoyl-L-alanine--L-glutamate ligase, gene murD2 (Strop_3005), UniProt A4X981, EC 6.3.2.53
  UDP-N-acetyl-alpha-D-muramoyl-L-alanine + L-glutamate + ATP = UDP-N-acetyl-alpha-D-muramoyl-L-alanyl-L-glutamate + ADP + phosphate + H(+) [RHEA:58816] PMID:28294606
  Location: Cytoplasm
  Evidence for the pathway: curator inference (PMID:28294606)
Member: UDP-N-acetyl-alpha-D-muramoyl-L-alanyl-L-glutamate epimerase, gene murL (Strop_3006), UniProt A4X982, EC 5.1.1.23
  UDP-N-acetyl-alpha-D-muramoyl-L-alanyl-L-glutamate + ATP + H2O = UDP-N-acetyl-alpha-D-muramoyl-L-alanyl-D-glutamate + AMP + diphosphate + H(+) [RHEA:58812] PMID:28294606
  Function: Cell wall formation. Catalyzes epimerization of the terminal L-glutamate in UDP-N-acetyl-alpha-D-muramoyl-L-alanyl-L-glutamate.
  Evidence for the pathway: curator inference (PMID:28294606)
